Regulated entity: KNSTRN
Type: protein
Organism: Homo sapiens
Identifier: Q9Y448
Protein name: Small kinetochore-associated protein

Curated causal relations that act on it:
- AURKA (Aurora kinase A) down-regulates the activity of KNSTRN by phosphorylation.
  Evidence (PMID 22535524; Homo sapiens, U2-OS cell): The protein astrin has been shown to remove Kif2b from kinetochores in metaphase through competitive binding of CLASP1 (Manning et al., 2010 blue right-pointing triangle). During prometaphase, Aurora B kinase activity prevents astrin from localizing to kinetochores (Manning et al., 2010 blue right-pointing triangle; Schmidt et al., 2010 blue right-pointing triangle). This permits Kif2b to localize to kinetochores to destabilize k-MT attachments to execute error correction through Plk1-dependent recruitment and activation.